Subunit: SRP9
Organism: Homo sapiens

Complexes listed under this subunit:
SRP14 x2, SRP9 x2 [PDB, hu.MAP, hu.MAP2; PDB:5aox, PDB:4uyk, PDB:4uyj, PDB:1e8s, PDB:1e8o]